One subsystem of Ankrah2021 - Genome scale metabolic model of Drosophila gut microbe Acetobacter tropicalis (BioModels MODEL2002040004), a genome-scale metabolic model of Acetobacter tropicalis: 1 reaction and 1 gene.

reaction | equation | compartment | EC | gene rule | PMID
Serine-pyruvate aminotransferase | Pyruvate + L-Serine <-> L-Alanine + Hydroxypyruvate | cytoplasm | 2.6.1.51 | AtDm6_1581 | -

Subsystem: Glycine, serine and threonine metabolism